Subunit: NFKB1
Organism: Homo sapiens

Complexes listed under this subunit:
- NFKB1, IRF3 [PDB; PDB:2o61]
- KPNA4, NFKB1 [PDB; PDB:7rg5, PDB:7lfc]
- TXN, NFKB1 [PDB; PDB:1mdj, PDB:1mdi, PDB:1mdk]
- NFKB1-STAT3 complex: NFKB1, STAT3 [CORUM; PMID 12057007]
- ABIN2-NFKB1-MAP3K8 complex: NFKB1, MAP3K8, TNIP2 [CORUM, Compleat; PMID 15169888]
- HT_DM_Cluster136: IKBKB, CHUK, NFKB1, NFKB2, OPTN, IKBKG [Compleat; PMID 22036573]
- I-kappaB/NF-kappaB complex: NFKB1, NFKBIA, DNAJA3 [Compleat; PMID 16938301, 15601829]
- NF-kappaB transcription regulation complex, p50-p52: NFKB1, NFKB2 [ComplexPortal; PMID 14755292, 30205516, 17072323]
- NF-kappaB DNA-binding transcription factor complex, p50/c-Rel: NFKB1, REL [ComplexPortal; PMID 14755292, 30205516, 17072323]
- NF-kappaB DNA-binding transcription factor complex, p50/RelB: NFKB1, RELB [ComplexPortal; PMID 14755292, 30205516, 17072323]
- NF-kappaB transcription regulation complex, p50/p50: NFKB1 x2 [ComplexPortal; PMID 7830764, 14755292, 30205516, 17072323; PDB:1svc]